Pathway figure: Functions and Molecular Mechanisms of Deltex Family Ubiquitin E3 Ligases in Development and Disease
Paper: Functions and Molecular Mechanisms of Deltex Family Ubiquitin E3 Ligases in Development and Disease. Lidong Wang, et al. Front Cell Dev Biol. 2021;9:706997. PMC8424196, F2
Candidate Drosophila melanogaster genes, from OCR of the figure and alias matching: Su(dx), Traf6, Rab7, Go, dx, Rab5

Caption: Schematic diagram showing the molecular mechanisms of Dx in Drosophila. The regulation mechanisms of Dx on the Notch signaling pathway depend on the ubiquitination pattern of the Notch receptor. Dx activates the endocytosis of Notch independent on the canonical ligands. The endosomal maturation is initiated by the HOPS complex and converted from Rab5 to Rab7. Interaction with the AP-3 complex promotes Notch targeting to the late-endosomal and lysosomal vesicle membranes. Dx functions as a positive modulator of the Notch signaling pathway when the Notch receptor is monoubiquitinated. The extracellular domain of monoubiquitinated Notch is removed and degraded following cleavage. Then, the NICD of Notch is released to activate the downstream gene expression. However, Dx acts as a negative regulator of the Notch signaling pathway when Notch is polyubiquitinated by Dx and regulatory factors, including Su(dx), TRAF6, Shrub, and Kurtz. The polyubiquitinated Notch is transferred into multivesicular body via ESCRT-III and degraded via the endosome/lysosome pathway. Dx also influences the JNK signaling pathway to induce apoptosis via interacting with Hrp48 or Eiger. NICD, intracellular domain; Dx, Deltex; TRAF6, tumor necrosis factor receptor associated factor 6; AP-3, adaptor protein-3; HOPS, homotypic fusion and vacuole protein sorting; ESCRT-III, endosomal sorting complex required for transport-III; Hrp48, heterogeneous nuclear ribonucleoprotein 48; JNK, Jun N-terminal Kinase; Su(dx), Suppressor of Deltex; Ub, ubiquitin.
